Reaction: a cleaved PqqA peptide C-terminus (MNXM21088) + a cleaved PqqA peptide N-terminus (MNXM21089) + TRIPEPTIDES (MNXM733320) + 2-amino-4-[5-(2-amino-2-carboxylatoethyl)-2-hydroxyphenyl]pentanedioate (MNXM8051) = PqqA-Proteins-with-linked-Glu-Tyr (MNXM727714) + 4 H2O (WATER)
Not balanced or not checked.
Compounds:
- a cleaved PqqA peptide C-terminus (MNXM21088; metacycM:PqqA-Cleaved-C-terminus)
- a cleaved PqqA peptide N-terminus (MNXM21089; metacycM:PqqA-Cleaved-N-terminus)
- TRIPEPTIDES (MNXM733320; seedM:cpd28237), C6H8N3O4*3, charge 0, SMILES [*][C@H]([NH3+])C(=O)N[C@@H]([*])C(=O)N[C@@H]([*])C(=O)[O-]
- 2-amino-4-[5-(2-amino-2-carboxylatoethyl)-2-hydroxyphenyl]pentanedioate (MNXM8051; metacycM:CPD-12135), C14H17N2O7, charge -1, SMILES [NH3+]C(CC1=CC=C(O)C(C(CC([NH3+])C(=O)[O-])C(=O)[O-])=C1)C(=O)[O-]
- PqqA-Proteins-with-linked-Glu-Tyr (MNXM727714; seedM:cpd27909), C20H20N5O8*5, charge 0, SMILES [*][NH2+][C@H]1CC(C(=O)[O-])C2=CC(=CC=C2O)C[C@@H](C([*])=O)NC(=O)[C@H]([*])NC(=O)[C@H]([*])NC(=O)[C@H]([*])NC1=O
- H2O (WATER; mnx:WATER), H2O, charge 0, SMILES [H]O[H]

The same reaction in each source database:
- ModelSEED: 4 H2O + PqqA-Proteins-with-linked-Glu-Tyr = 2-amino-4-[5-(2-amino-2-carboxylatoethyl)-2-hydroxyphenyl]pentanedioate + PqqA-Cleaved-C-terminus + PqqA-Cleaved-N-terminus + TRIPEPTIDES

Names: RXN-11177.c

Source identifiers: ModelSEED rxn21462
MetaNetX MNXR175946
